RHEA:70203: N-methyldopaminechrome = 5,6-dihydroxyindole-N-methyl

Left side:
- N-methyldopaminechrome: CHEBI:189001; formula C9H9NO2, charge 0; SMILES CN1CCC2=CC(=O)C(=O)C=C21
Right side:
- 5,6-dihydroxyindole-N-methyl [N-methyl-5,6-dihydroxyindole]: CHEBI:189003; formula C9H9NO2, charge 0; SMILES Cn1ccc2cc(O)c(O)cc21
Reaction SMILES (left to right): CN1CCC2=CC(=O)C(=O)C=C21>>CN1C=CC2=CC(O)=C(O)C=C21
Status: approved, chemically balanced.

Literature: PMID:34388859
